MNXR101956: Nickle (Ni+2) transport out via proton antiport (periplasm)

Reaction: PMF (MNXM01) [side 1] + Ni(2+) (MNXM731950) [side 2] = PMF (MNXM01) [side 2] + Ni(2+) (MNXM731950) [side 1]
Mass and charge balanced. Transport between compartments.
Compounds:
- PMF (MNXM01; mnx:PMF), H, charge 1, SMILES [H+]
- Ni(2+) (MNXM731950; chebi:49786), Ni, charge 2, SMILES [Ni+2]

The same reaction in each source database:
- BiGG NI2t3pp (Nickle (Ni+2) transport out via proton antiport (periplasm)): H+ [cytosol] + Nickel [periplasm] = Nickel [cytosol] + H+ [periplasm]
- ModelSEED rxn08990 (nickle (Ni+2) transport out via proton antiport (periplasm); NI2t3pp; nickel transp or t in/out via proton antip or ter; nickel transport in/out via proton antiporter; nickle (Ni+2) transport out via proton antiport): H+ [outside] + Ni2+ [inside] = H+ [inside] + Ni2+ [outside]
- ModelSEED rxn13730 (nickel transp or t in/out via proton antip or ter; NIt3; nickel transport in/out via proton antiporter; nickle (Ni+2) transport out via proton antiport): H+ [outside] + Ni2+ [inside] = H+ [inside] + Ni2+ [outside]
